Kinetic measurements of one enzymatic reaction
Homo sapiens: Serine endopeptidases (EC 3.4.21), KLK6 (Q92876). Source: Substrate specificity of human kallikrein 6: salt and glycosaminoglycan activation effects (PMID 16321973).
  - forward direction; recombinant; pH 7.5, 37 °C; concentration(2-Aminobenzoyl-KLRSHKQ-N-(2,4-dinitrophenyl)ethylenediamine) 1e-07 to 1e-05 M, concentration(unknown compound) 7.5e-09 to 1.5e-08 M, kcat/Km(2-Aminobenzoyl-KLRSHKQ-N-(2,4-dinitrophenyl)ethylenediamine) 1e+06 M^-1 s^-1, Km(2-Aminobenzoyl-KLRSHKQ-N-(2,4-dinitrophenyl)ethylenediamine) 8.3e-06 M, kcat 8.3 s^-1
  - forward direction; recombinant; pH 9, 37 °C; kcat/Km(2-Aminobenzoyl-KLRSHKQ-N-(2,4-dinitrophenyl)ethylenediamine) 2.1e+05 M^-1 s^-1, concentration(2-Aminobenzoyl-KLRSHKQ-N-(2,4-dinitrophenyl)ethylenediamine) 1e-07 to 1e-05 M, kcat 0.4 s^-1, Km(2-Aminobenzoyl-KLRSHKQ-N-(2,4-dinitrophenyl)ethylenediamine) 1.9e-06 M, concentration(unknown compound) 7.5e-09 to 1.5e-08 M

Reaction: H2O + 2-Aminobenzoyl-KLRSHKQ-N-(2,4-dinitrophenyl)ethylenediamine <-> 2-Aminobenzoyl-KLR + SHKQ-N-(2,4-dinitrophenyl)ethylenediamine (SABIO-RK)